Organism: Streptococcus pyogenes serotype M12 (strain MGAS2096)

Sub-pathway: sn-glycerol 3-phosphate from glycerol
Step 1 of 1: Glycerol kinase, gene glpK (MGAS2096_Spy1404), UniProt Q1JAF2, EC 2.7.1.30
  glycerol + ATP = sn-glycerol 3-phosphate + ADP + H(+) [RHEA:21644]
  Regulation: Activated by phosphorylation and inhibited by fructose 1,6-bisphosphate (FBP).
  Function: Key enzyme in the regulation of glycerol uptake and metabolism. Catalyzes the phosphorylation of glycerol to yield sn-glycerol 3-phosphate.
  Evidence for the pathway: by sequence model

Pathway: glycerol degradation via glycerol kinase pathway (polyol metabolism) in Streptococcus pyogenes serotype M12 (strain MGAS2096).
